XMP biosynthesis via salvage pathway in Bacillus cytotoxicus (strain DSM 22905 / CIP 110041 / 391-98 / NVH 391-98)

Class: Purine metabolism

Sub-pathway: XMP from xanthine
Step 1 of 1: Xanthine phosphoribosyltransferase, gene xpt (Bcer98_1302), UniProt A7GNB6, EC 2.4.2.22
  XMP + diphosphate = xanthine + 5-phospho-alpha-D-ribose 1-diphosphate [RHEA:10800]
  Location: Cytoplasm
  Function: Converts the preformed base xanthine, a product of nucleic acid breakdown, to xanthosine 5'-monophosphate (XMP), so it can be reused for RNA or DNA synthesis.
  Evidence for the pathway: by sequence model
